YPR148C (SGD:S000006352)
Organism: Saccharomyces cerevisiae S288C
Type: Gene Ontology causal activity model

Annotated activities:
- YPR148C has no recorded molecular function [GO_REF:0000015]
- YPR148C has no recorded biological process [GO_REF:0000015]
Other statements:
- YPR148C (located in cytoplasm) [PMID 14562095]